beta-Glc-(1->4)-Kdo-(2->4)-{beta-GlcN-(1->4)-[beta-GlcN-(1->6)]-beta-GlcN-(1->3)-alpha-Man-(1->5)}-Kdo-(2->6)-[lipid A] (Brucella) (cpd46224) in ModelSEED biochemistry

formula C162H295N7O60P2, charge -4, mass 3364.079; SMILES CCCCCCCCCCCCCCCC(=O)O[C@H](CCCCCCCCCCCCC)CC(=O)N[C@@H]1[C@@H](NC(=O)C[C@@H](CCCCCCCCC)OC(=O)CCCCCCCCCCCCCCC)[C@H](OC[C@H]2O[C@H](OP(=O)([O-])[O-])[C@H](NC(=O)C[C@@H](CCCCCCCCC)OC(=O)CCCCCCCCCCCCCCC)[C@@H](NC(=O)C[C@H](O)CCCCCCCCCCCCC)[C@@H]2O)O[C@H](CO[C@]2(C(=O)[O-])C[C@@H](O[C@]3(C(=O)[O-])C[C@@H](O[C@@H]4O[C@H](CO)[C@@H](O)[C@H](O)[C@H]4O)[C@@H](O)[C@@H]([C@H](O)CO)O3)[C@@H](O[C@@H]3O[C@H](CO)[C@@H](O)[C@H](O[C@@H]4O[C@H](CO[C@@H]5O[C@H](CO)[C@@H](O)[C@H](O)[C@H]5[NH3+])[C@@H](O[C@@H]5O[C@H](CO)[C@@H](O)[C@H](O)[C@H]5N)[C@H](O)[C@H]4[NH3+])[C@@H]3O)[C@@H]([C@H](O)CO)O2)[C@H]1OP(=O)([O-])[O-]; InChIKey RETBFHFDSUYKCE-LFBKRXHBSA-J

MetaCyc CPD2B4Q-24

Formed in:
- UDP-glucosamine + beta-Glc-(1->4)-Kdo-(2->4)-[beta-GlcN-(1->4)-beta-GlcN-(1->3)-alpha-Man-(1->5)]-Kdo-(2->6)-[lipid A] (Brucella) <=> UDP + H+ + beta-Glc-(1->4)-Kdo-(2->4)-{beta-GlcN-(1->4)-[beta-GlcN-(1->6)]-beta-GlcN-(1->3)-alpha-Man-(1->5)}-Kdo-(2->6)-[lipid A] (Brucella) (rxn60617)
Consumed in:
- UDP-glucosamine + beta-Glc-(1->4)-Kdo-(2->4)-{beta-GlcN-(1->4)-[beta-GlcN-(1->6)]-beta-GlcN-(1->3)-alpha-Man-(1->5)}-Kdo-(2->6)-[lipid A] (Brucella) <=> UDP + H+ + lipid A-core oligosaccharide (Brucella) (rxn59846)